Organism: Escherichia coli O81 (strain ED1a)

Member: Bifunctional polymyxin resistance protein ArnA, gene arnA (ECED1_2721), UniProt B7MXT6, EC 2.1.2.13, 1.1.1.305
  UDP-alpha-D-glucuronate + NAD(+) = UDP-beta-L-threo-pentopyranos-4-ulose + CO2 + NADH [RHEA:24702]
  UDP-4-amino-4-deoxy-beta-L-arabinose + (6R)-10-formyltetrahydrofolate = UDP-4-deoxy-4-formamido-beta-L-arabinose + (6S)-5,6,7,8-tetrahydrofolate + H(+) [RHEA:24706]
  Function: Bifunctional enzyme that catalyzes the oxidative decarboxylation of UDP-glucuronic acid (UDP-GlcUA) to UDP-4-keto-arabinose (UDP-Ara4O) and the addition of a formyl group to UDP-4-amino-4-deoxy-L-arabinose (UDP-L-Ara4N) to form UDP-L-4-formamido-arabinose (UDP-L-Ara4FN). The modified arabinose is attached to lipid A and is required for resistance to polymyxin and cationic antimicrobial peptides.
  Evidence for the pathway: by sequence model
Member: UDP-4-amino-4-deoxy-L-arabinose--oxoglutarate aminotransferase, gene arnB (ECED1_2719), UniProt B7MXT4, EC 2.6.1.87
  UDP-4-amino-4-deoxy-beta-L-arabinose + 2-oxoglutarate = UDP-beta-L-threo-pentopyranos-4-ulose + L-glutamate [RHEA:24710]
  Cofactors: pyridoxal 5'-phosphate
  Evidence for the pathway: by sequence model
Member: Undecaprenyl-phosphate 4-deoxy-4-formamido-L-arabinose transferase, gene arnC (ECED1_2720), UniProt B7MXT5, EC 2.4.2.53
  UDP-4-deoxy-4-formamido-beta-L-arabinose + di-trans,octa-cis-undecaprenyl phosphate = 4-deoxy-4-formamido-alpha-L-arabinopyranosyl di-trans,octa-cis-undecaprenyl phosphate + UDP [RHEA:27722]
  Location: Cell inner membrane; Multi-pass membrane protein
  Function: Catalyzes the transfer of 4-deoxy-4-formamido-L-arabinose from UDP to undecaprenyl phosphate. The modified arabinose is attached to lipid A and is required for resistance to polymyxin and cationic antimicrobial peptides.
  Evidence for the pathway: by sequence model
Member: Probable 4-deoxy-4-formamido-L-arabinose-phosphoundecaprenol deformylase ArnD, gene arnD (ECED1_2722), UniProt B7MXT7, EC 3.5.1.n3
  4-deoxy-4-formamido-alpha-L-arabinopyranosyl di-trans,octa-cis-undecaprenyl phosphate + H2O = 4-amino-4-deoxy-alpha-L-arabinopyranosyl di-trans,octa-cis-undecaprenyl phosphate + formate [RHEA:27734]
  Function: Catalyzes the deformylation of 4-deoxy-4-formamido-L-arabinose-phosphoundecaprenol to 4-amino-4-deoxy-L-arabinose-phosphoundecaprenol. The modified arabinose is attached to lipid A and is required for resistance to polymyxin and cationic antimicrobial peptides.
  Evidence for the pathway: by sequence model
Member: Probable 4-amino-4-deoxy-L-arabinose-phosphoundecaprenol flippase subunit ArnE, gene arnE (ECED1_2725), UniProt B7MXU0
  Location: Cell inner membrane; Multi-pass membrane protein
  Function: Translocates 4-amino-4-deoxy-L-arabinose-phosphoundecaprenol (alpha-L-Ara4N-phosphoundecaprenol) from the cytoplasmic to the periplasmic side of the inner membrane.
  Evidence for the pathway: by sequence model
Member: Probable 4-amino-4-deoxy-L-arabinose-phosphoundecaprenol flippase subunit ArnF, gene arnF (ECED1_2726), UniProt B7MXU1
  Location: Cell inner membrane; Multi-pass membrane protein
  Function: Translocates 4-amino-4-deoxy-L-arabinose-phosphoundecaprenol (alpha-L-Ara4N-phosphoundecaprenol) from the cytoplasmic to the periplasmic side of the inner membrane.
  Evidence for the pathway: by sequence model
Member: 2-dehydro-3-deoxyphosphooctonate aldolase, gene kdsA (ECED1_1363), UniProt B7MTZ9, EC 2.5.1.55
  D-arabinose 5-phosphate + phosphoenolpyruvate + H2O = 3-deoxy-alpha-D-manno-2-octulosonate-8-phosphate + phosphate [RHEA:14053]
  Location: Cytoplasm
  Evidence for the pathway: by sequence model

Pathway: lipopolysaccharide biosynthesis (bacterial outer membrane biogenesis) in Escherichia coli O81 (strain ED1a).
